UGT8: pathway-derived functional interactions
Reactome functional interaction network. Organism: Homo sapiens.

UGT8 is acted on by [expression control] ATF1, CREB1, ETS1, LEF1, NFIC.